N6-adenosine-methyltransferase 70 kDa subunit (gene METTL3, UniProt Q86U44, HMDBP00429, locus 14q11.1); also called MT-A70, Methyltransferase-like protein 3

Organism: Homo sapiens
EC: 2.1.1.348
Location: Nucleus speckle
General function: Involved in methyltransferase activity
Specific function: N6-methyltransferase that methylates adenosine residues of some mRNAs. N6-methyladenosine (m6A), which is present at internal sites of some mRNAs, may play a role in the efficiency of mRNA splicing, transport or translation.
Domains: MT-A70 (PF05063)

Reactions:
S-Adenosylmethionine + m(7)G(5')pppAm = S-Adenosylhomocysteine + m(7)G(5')pppm(6)Am (experimental data)

Associated metabolites:
S-Adenosylmethionine; N6-Methyladenosine; S-Adenosylhomocysteine

Gene Ontology:
Biological process: gene expression
Cellular component: nucleoplasm; nuclear speck
Function: catalytic activity; transferase activity; transferase activity, transferring one-carbon groups; methyltransferase activity
Molecular function: mRNA (2'-O-methyladenosine-N6-)-methyltransferase activity; RNA binding
Process: nucleobase, nucleoside, nucleotide and nucleic acid metabolic process; cellular nitrogen compound metabolic process; nitrogen compound metabolic process; metabolic process

References:
PMID 15489334, PMID 18669648, PMID 19690332, PMID 19413330, PMID 17525332, PMID 16964243, PMID 12508121, PMID 9409616